Thiamine kinase (thiK, b1106, UniProt P75948)

Organism: Escherichia coli K-12 MG1655
EC: 2.7.1.89
General function: Involved in transferase activity, transferring phosphorus-containing groups
Specific function: Catalyzes the phosphorylation of thiamine to thiamine phosphate

Metabolites
Adenosine triphosphate; ADP; Hydrogen ion; Thiamine; Thiamine monophosphate

Gene Ontology
Function: catalytic activity; kinase activity; thiamin kinase activity; transferase activity; transferase activity, transferring phosphorus-containing groups
Process: cellular metabolic process; metabolic process; phosphate metabolic process; phosphorus metabolic process; phosphorylation

References
PMID 9278503, PMID 16738553, PMID 15150256, PMID 8905232